Circular RNA regulates the onset and progression of cancer through the mitogen-activated protein kinase signaling pathway
Circular RNA regulates the onset and progression of cancer through the mitogen-activated protein kinase signaling pathway. Qun Lai, et al. Oncol Lett. 2021 Dec;22(6):817. PMC8503804, F1

MAPK signaling pathways. ERK1/2, ERK5, JNKs and p38 proteins are classical components of MAPK signaling pathways according the traditional linear four-tiered organization. These pathways have been implicated in signal transduction from cell surface receptors (such as receptor tyrosine kinases or G-protein-coupled receptors) to the nucleus, leading to the activation of various cellular processes, including cell proliferation, survival, migration and differentiation. p-, phosphorylated.

Candidate Homo sapiens genes, from OCR of the figure and alias matching: ASD1, SKP1
